MNXR189700: LPPG synthetase

Reaction: GTP + H(+) + (2S)-2-phospholactate = diphosphate + (2S)-lactyl-2-diphospho-5'-guanosine
Mass and charge balanced.
Compounds:
- GTP (MNXM1103553; chebi:37565), C10H12N5O14P3, charge -4, SMILES NC1=NC2=C(N=CN2[C@@H]2O[C@H](COP(=O)([O-])OP(=O)([O-])OP(=O)([O-])[O-])[C@@H](O)[C@H]2O)C(=O)N1
- H(+) (MNXM1; mnx:PROTON), H, charge 1, SMILES [H+]
- (2S)-2-phospholactate (MNXM2888; chebi:59906), C3H4O6P, charge -3, SMILES C[C@H](OP(=O)([O-])[O-])C(=O)[O-]
- diphosphate (MNXM11; chebi:33019), HO7P2, charge -3, SMILES [H]OP(=O)([O-])OP(=O)([O-])[O-]
- (2S)-lactyl-2-diphospho-5'-guanosine (MNXM2126; chebi:59435), C13H16N5O13P2, charge -3, SMILES C[C@H](OP(=O)([O-])OP(=O)([O-])OC[C@H]1O[C@@H](N2C=NC3=C2N=C(N)NC3=O)[C@H](O)[C@@H]1O)C(=O)[O-]
EC numbers: 2.7.7.68 (2-phospho-L-lactate guanylyltransferase)

The same reaction in each source database:
- BiGG LPPGS (LPPG synthetase): Diphosphate + Lactyl-(2)-diphospho-(5')-guanosine = GTP C10H12N5O14P3 + H+ + 2-phospho-L-lactate
- KEGG R09397 (GTP:2-phospho-L-lactate guanylyltransferase): (2S)-2-Phospholactate + GTP <=> (2S)-Lactyl-2-diphospho-5'-guanosine + Diphosphate
- MetaCyc RXN-21088: 2-phospho-L-lactate + GTP + H+ => L-lactyl-2-diphospho-5'-guanosine + diphosphate
- Rhea 63424: (2S)-2-phospholactate + GTP + H(+) = (2S)-lactyl-2-diphospho-5'-guanosine + diphosphate
- SABIO-RK 13214: GTP + (2S)-2-Phospholactate = Diphosphate + (2S)-Lactyl-2-diphospho-5'-guanosine
- ModelSEED rxn10567 (LPPG synthetase; LPPGS): GTP + 2-phospho-L-lactate = PPi + lactyl-(2)-diphospho-(5')-guanosine
- ModelSEED rxn16234 (GTP:2-phospho-L-lactate guanylyltransferase; R09397): GTP + (2S)-2-Phospholactate = PPi + lactyl-(2)-diphospho-(5')-guanosine
- ModelSEED rxn24596 (MJ0887; 2-phospho-L-lactate guanylyltransferase; CofC; GTP:2-phospho-L-lactate guanylyltransferase; RXN-8077.c): GTP + (2S)-2-phospholactate = PPi + lactyl-(2)-diphospho-(5')-guanosine
